Network: C9orf72-mediated autophagy initiation
KEGG network element N01142, Homo sapiens
Type: Reference

## Definition
RAB1A -> (C9orf72+WDR41+SMCR8) -> ULK1_complex

## Steps
Step 1: RAB1A activates (C9orf72+WDR41+SMCR8).
Step 2: (C9orf72+WDR41+SMCR8) activates ULK1_complex (ULK1+RB1CC1+ATG101+ATG13).

## Genes
- RAB1A; RAB1A, member RAS oncogene family (GeneID 5861)
- C9orf72; C9orf72-SMCR8 complex subunit (GeneID 203228)
- WDR41; WD repeat domain 41 (GeneID 55255)
- SMCR8; SMCR8-C9orf72 complex subunit (GeneID 140775)
- ULK1; unc-51 like autophagy activating kinase 1 (GeneID 8408)
- RB1CC1; RB1 inducible coiled-coil 1 (GeneID 9821)
- ATG101; autophagy related 101 (GeneID 60673)
- ATG13; autophagy related 13 (GeneID 9776)

## Network maps
- Autophagy (nt06532)
- Amyotrophic lateral sclerosis (nt06464)
- Pathways of neurodegeneration (nt06466)

## Pathways
- Autophagy - animal (hsa04140)

## References
- Webster CP et al. C9orf72 plays a central role in Rab GTPase-dependent regulation of autophagy. Small GTPases 9:399-408 (2018) doi:10.1080/21541248.2016.1240495
- Webster CP et al. The C9orf72 protein interacts with Rab1a and the ULK1 complex to regulate initiation of autophagy. EMBO J 35:1656-76 (2016) doi:10.15252/embj.201694401
- Yang M et al. A C9ORF72/SMCR8-containing complex regulates ULK1 and plays a dual role in autophagy. Sci Adv 2:e1601167 (2016) doi:10.1126/sciadv.1601167
